Caption: To combat 1O2 stress the alternative sigma factor RpoE and subsequently RpoHII are activated in Rhodobacter sphaeroides. RpoHII induces expression of the depicted enzymes for pentose phosphate pathway (PPP), Entner–Doudoroff pathway (ED) and gluconeogenesis to generate the antioxidant NADPH and indirectly represses enzymes for the TCA cycle, which generates the prooxidant NADH. To favor this pathway shunt RpoHII also induces the sRNA SorY. SorY regulates TakP synthesis negatively to limit intermediate availability for the TCA cycle by decreasing malate influx into the cell. This assigns a so far unknown function to a sRNA in oxidative stress response. Abbreviations: G6P – Glucose 6-phosphate, F6P – Fructose 6-phosphate, F1,6P – Fructose1,6-bisphosphate, G3P – Glyceraldehyde 3-phosphate, 6PGL – Phosphoglucono-δ-lactone, 6PG – 6-Phosphogluconate, KDPG – 2-Keto-3-deoxy-6-phosphogluconate, Ru5P – Ribulose 5-P, SUC-CoA – Succinyl CoA, SUC – Succinate, RC – reaction center, LH – light harvesting complex,a RpoHII regulon described by Nuss et al. (2009) orb Dufour et al. (2012),c RpoHII independent down- ord upregulation due to 1O2.
Paper: The sRNA SorY confers resistance during photooxidative stress by affecting a metabolite transporter in Rhodobacter sphaeroides. Fazal Adnan, et al. RNA Biol. 2015 May;12(5):569-577. PMC4615379, F5
Pathway figure: To combat 1O2 stress the alternative sigma factor RpoE and subsequently RpoHII are activated in Rhodobacter sphaeroides
